SHC4 (Homo sapiens): relations recorded in PhosphoSitePlus

SHC4 has its phosphorylation controlled by MAPK1 [PMID 31121283].